A drug

## Properties
- Formula: C22H19N4O8S2. Na
- Exact mass: 554.0542
- Mol weight: 554.53

## Efficacy
- Antibacterial, Cell wall biosynthesis inhibitor

## Targets
- penicillin binding protein

## Pathways of the targets
- Peptidoglycan biosynthesis (ko00550)

## Class
- Antibacterial
- DG01710  beta-Lactam antibiotic
- DG01714  Cephalosporin skeleton group
- DG01488  Cephem
- DG01776  Third-generation cephalosporin

The drug described above: Cefsulodin sodium (JP18/USAN)
KEGG drug D02005
Also called: Takesulin (TN)

## Classification
- Anatomical Therapeutic Chemical (ATC) classification > J ANTIINFECTIVES FOR SYSTEMIC USE > J01 ANTIBACTERIALS FOR SYSTEMIC USE > J01D OTHER BETA-LACTAM ANTIBACTERIALS > J01DD Third-generation cephalosporins > J01DD03 Cefsulodin
- Drug groups > Antibacterial > DG01710  beta-Lactam antibiotic > DG01714  Cephalosporin skeleton group > DG01488  Cephem > DG00572  Cefsulodin
- Drug groups > Antibacterial > DG01776  Third-generation cephalosporin > DG00572  Cefsulodin
- Antimicrobials > Antibacterials > Cell wall biosynthesis inhibitor, beta-lactam > Third-generation cephalosporin
- Drugs listed in the Japanese Pharmacopoeia > Chemicals

## Comment
- Same as: C13505
- ATC code: J01DD03
- Chemical structure group: DG00572

## Cross-references
- CAS: 52152-93-9
- PubChem: 7849067
- ChEBI: 31380
- LigandBox: D02005
- NIKKAJI: J355.524K J9.786A
